piriprost
Rattus norvegicus, Comparative Toxicogenomics Database, MeSH C035296

Effects on cell and tissue processes:
- piriprost inhibits the reaction [Hydrogen Peroxide results in increased vasoconstriction], in Lung, Blood Vessels (PMID 3518246)
